L-threonine biosynthesis in Prochlorococcus marinus (strain NATL2A)

Class: Amino-acid biosynthesis

Sub-pathway: L-threonine from L-aspartate
Step 4 of 5: Homoserine kinase, gene thrB (PMN2A_0031), UniProt Q46LV5, EC 2.7.1.39
  L-homoserine + ATP = O-phospho-L-homoserine + ADP + H(+) [RHEA:13985]
  Location: Cytoplasm
  Evidence for the pathway: by sequence model
